Emerging roles of YAP and TAZ in cancer
The emerging roles of YAP and TAZ in cancer. Toshiro Moroishi, et al. Nat Rev Cancer. ;15(2):73-79. PMC4562315, Figure 3

Yes-associated protein (YAP) can, in a context-dependent manner, function as a tumour suppressor by either inhibiting WNT signalling or triggering apoptosis. a | Cytoplasmic YAP dampens WNT signalling by multiple mechanisms. YAP recruits β-transducin repeat-containing protein (βTRCP) to the destruction complex for β-catenin degradation, which leads to β-catenin downregulation in the absence of WNT. Cytoplasmic YAP also restricts the nuclear translocation of β-catenin and Dishevelled (DVL),, which facilitates the WNT transcriptional response when forming a complex with β-catenin–T cell factor (TCF). Expression of YAP abrogates the DVL-mediated upregulation of the WNT target genes, such as LGR5 (which encodes leucine-rich repeat-containing G-protein coupled receptor 5) and AXIN2 (REFS ,). b | Oncogene-induced DNA damage promotes the activation of the ataxia telangiectasia mutated (ATM)–JUN N-terminal kinase (JNK) axis to phosphorylate the adaptor protein 14-3-3 at the binding site of ABL1, releasing the ABL1 tyrosine kinase from the cytoplasm into the nucleus where it phosphorylates YAP on a tyrosine residue. Tyrosine-phosphorylated YAP then forms a complex with the tumour suppressor TP73 to support the transcription of pro-apoptotic genes, such as BAX (which encodes BCL-2-associated X gene) and PUMA (which encodes p53-upregulated modulator of apoptosis; also known as BBC3). Mammalian STE20-like protein kinase 1 (MST1)-induced activation of the Hippo pathway suppresses this pro-apoptotic response by phosphorylating YAP at specific serine residues and thereby inhibiting its activity. APC, adenomatous polyposis coli; GSK3, glycogen synthase kinase 3; LATS, large tumour suppressor.

Candidate Homo sapiens genes, from OCR of the figure and alias matching: MST1, CTNNB1, LATS1, LATS2, ABL1, APC, AXIN1, ATM, TP73, BAX, LGR5, AXIN2
